Relations of Homo sapiens MIR7846 in Comparative Toxicogenomics Database, through Pathway Commons

MIR7846 is affected by chromium(6+) [PMID 35101437].